Automatic matches of the figure's words to Homo sapiens gene names (unchecked): AMPD1, MXD1, IL37, IL23A, TH, SOAT1, STAT1, STAT2, STAT3, STAT4, STAT6, STAT5A, STAT5B, IL17A, GAD1, GAD2

Caption: Intestinal microbial facilitating colon cancer progression. The damaged intestinal mucosal barrier permits the transposition of intestinal bacteria and metabolites from the lumen to the lamina propria which activates adaptive immune response. The releasing cytokines drives development of Th17 cells response. The response activates the STAT3, NF-κB signaling pathway in epithelial cells, promoting cell proliferation and invasion, leading to further destruction of mucosal integrity and increased inflammatory response. These biological events contribute to the development of colon cancer.
Paper: Gut Microbiota-Mediated Modulation of Cancer Progression and Therapy Efficacy. Peng Cheng, et al. Front Cell Dev Biol. 2021;9:626045. PMC8455814, F1
Pathway figure: Gut Microbiota-Mediated Modulation of Cancer Progression and Therapy Efficacy
